Pathway figure: Proposed model involving GSK-3 inhibition and the mTOR pathway to stimulate human Beta-cell growth and proliferation
Paper: Glycogen Synthase Kinase-3 and Mammalian Target of Rapamycin Pathways Contribute to DNA Synthesis, Cell Cycle Progression, and Proliferation in Human Islets. Hui Liu, et al. Diabetes. 2009 Mar;58(3):663-672. PMC2646065, F8
Text mining of the figure suggests these Homo sapiens genes: IGF1, IRS1, IRS2, TSC1, RHEB, CTNNB1, MTOR, EIF4E
Text mining of the figure suggests these Mus musculus genes: Igf1, Irs1, Irs2, Tsc1, Rheb, Ctnnb1, Mtor, Eif4e, Myc

Caption: Proposed model involving GSK-3 inhibition and the mTOR pathway to stimulate human β-cell growth and proliferation. Increased nutrient metabolism inhibits AMPK activity, and LiCl or 1-Akp directly inhibits GSK-3. This blocks TSC1/2, resulting in mTOR activation and signaling to 4EBP1 and S6K1. An increased glucose concentration and/or GSK-3 inhibition results in increases in β-catenin steady-state levels. Direct inhibition of GSK-3 with LiCl or 1-Akp mediates β-catenin nuclear translocation that is rapamycin sensitive. Overactivation of mTOR/S6K1 results in feedback inhibition of IRS1/2 and Akt signaling. Overactivation of mTOR/S6K1 may also provide a feedforward mechanism that inhibits GSK-3 and increases in β-catenin steady-state levels but does not result in nuclear translocation (dashed line indicates a proposed pathway). AMPK, AMP-activated protein kinase; Rheb, Ras homolog enriched in brain; TSC, tuberous sclerosis complexes 1 and 2.
